Organism: Saccharomyces cerevisiae S288C
EC: 2.4.1.11
General function: Involved in glycogen (starch) synthase activity
Specific function: Transfers the glycosyl residue from UDP-Glc to the non- reducing end of alpha-1,4-glucan. Is believed to regulate the synthesis of glycogen

Reactions:
Uridine diphosphate glucose => Amylose + Uridine 5'-diphosphate
Uridine diphosphate glucose + Glycogen <=> Uridine 5'-diphosphate + Glycogen

Pathways:
Starch and sucrose metabolism (PW002481); Starch and sucrose metabolism (ec00500)

Metabolites:
Uridine diphosphate glucose; Uridine 5'-diphosphate; UDP-D-glucose; hydron; Glycogen; water; Amylose

Gene Ontology:
Function: UDP-glycosyltransferase activity; UDP-glucosyltransferase activity; glycogen (starch) synthase activity; catalytic activity; transferase activity; transferase activity, transferring glycosyl groups
Process: monosaccharide metabolic process; hexose metabolic process; glucose metabolic process; glycogen metabolic process; glycogen biosynthetic process; metabolic process; small molecule metabolic process; alcohol metabolic process

References:
PMID 1908457, PMID 9169871, PMID 9584169, PMID 10490639, PMID 11875433, PMID 14562106, PMID 17330950, PMID 17563356, PMID 18407956

Protein: Glycogen [starch] synthase isoform 2 (GSY2, YLR258W, UniProt P27472)